Candidate Homo sapiens genes, from OCR of the figure and alias matching: ALK, ACVR2A, ACVR2B, BMPR2, GRB2, TGFBR2, RUNX2
Candidate Mus musculus genes, from OCR of the figure and alias matching: Alk, Smad4, Bmp2, Bmp4, Bmp7, Bmp5, Gdf7, Gdf5, Gdf6, Acvr2a, Acvr2b, Grb2, Smad5, Smad1, ras, Smad7, Tgfb3, Tgfbr2, Smad3, Smad2, Runx2

Caption: Bone morphogenic protein (BMP) signaling in vivo: TGF-β superfamily members include activin, inhibin, Mullerian inhibitor substance, and bone morphogenetic proteins (BMPs). BMP is the largest subfamily, with more than 30 BMP ligands in humans. BMPs transduce signals through a polymeric cell surface complex of which there are two classes, type I and type Ⅱ receptors. Both type I and type II receptors are single-channel transmembrane proteins with an intracellular serine/threonine kinase domain. Type II receptors phosphorylate type I receptors after ligand assembly, and the activated type I receptor recruit specific SMAD1/5/8 (blue pathway) and SMAD2/3 (yellow pathway), which combine with SMAD4 to form trimers which translocate to the nucleus. SMADs bind to DNA and recruit chromatin remodeling factors and tissue-specific transcription factors to regulate gene expression.
Paper: The Auxiliary Role of Heparin in Bone Regeneration and its Application in Bone Substitute Materials. Jing Wang, et al. Front Bioeng Biotechnol. 2022;10:837172. PMC9133562, F2
Pathway figure: Auxiliary Role of Heparin in Bone Regeneration and its Application in Bone Substitute Materials
